TAF8 (SGD:S000004582)
Organism: Saccharomyces cerevisiae S288C
Type: Gene Ontology causal activity model

Annotated activities:
- TAF8 acts in transcription by RNA polymerase II [direct assay: PMID 12138208]
Other statements:
- TAF8 (contributes to RNA polymerase II general transcription initiation factor activity) [curator inference: PMID 15448131]
- TAF8 (located in nucleus) [high throughput direct assay: PMID 11914276]
- TAF8 (part of transcription factor TFIID complex) [direct assay: PMID 10788514]